Text mining of the figure suggests these Homo sapiens genes: MAP2K3, MAPK12, MAPK11, MAPK10, MAPK8, MAPK1, MAP2K7, MAP2K5, MAPK13, MAP2K6, MAPK3, MAPK14, MAPK9, MAP2K4

Caption: Mitogen-activated protein kinase (MAPK) signaling cascade. The MAPK pathway consists of sequential MAP kinase kinase kinase (MAPKKK), MAP kinase kinase (MAPKK), and MAPK activations. Extracellular stimuli and stress, such as growth factors, reactive oxygen species (ROS), and ultraviolet (UV) irradiation, are detected by MAPKKK. The subsequent activation of MAPKK and MAPK regulates downstream targets to control diverse cellular activities, including stress response, apoptosis, cell-cycle arrest, cell survival, innate immunity, proliferation, and differentiation.
Paper: Thioredoxin and Thioredoxin Target Proteins: From Molecular Mechanisms to Functional Significance. Samuel Lee, et al. Antioxid Redox Signal. 2013 Apr 1;18(10):1165-1207. PMC3579385, F6
Pathway figure: Mitogen-activated protein kinase (MAPK) signaling cascade
